MET31 (SGD:S000005959)
GO-CAM causal activity model. Organism: Saccharomyces cerevisiae S288C.

Annotated activities:
- MET31 has DNA-binding transcription factor activity, RNA polymerase II-specific [genetic interaction: PMID 9799240]
- MET31 has DNA-binding transcription factor activity, RNA polymerase II-specific; input MET4 [physical interaction: PMID 9799240]
- MET31 has cis-regulatory region sequence-specific DNA binding [direct assay: PMID 9199298]
- MET31 acts in regulation of transcription by RNA polymerase II [direct assay: PMID 9199298]
- MET31 acts in regulation of amino acid biosynthetic process [mutant phenotype: PMID 9199298]
- MET31 acts in positive regulation of transcription by RNA polymerase II [mutant phenotype: PMID 22696683]
- MET31 acts in negative regulation of transcription by RNA polymerase II [mutant phenotype: PMID 22696683]
- MET31 has zinc ion binding [automatically integrated combinatorial: PMID 30358795]
Other statements:
- MET31 (located in cytoplasm) [high throughput direct assay: PMID 11914276]
- MET31 (located in nucleus) [high throughput direct assay: PMID 11914276]